Organism: Thioalkalivibrio sulfidiphilus (strain HL-EbGR7)

Sub-pathway: malonyl-CoA from acetyl-CoA
Step 1 of 1: Acetyl-coenzyme A carboxylase carboxyl transferase subunit alpha, gene accA (Tgr7_1177), UniProt B8GQ68, EC 2.1.3.15
  N(6)-carboxybiotinyl-L-lysyl-[protein] + acetyl-CoA = N(6)-biotinyl-L-lysyl-[protein] + malonyl-CoA [RHEA:54728]
  Location: Cytoplasm
  Evidence for the pathway: by sequence model

Pathway: malonyl-CoA biosynthesis (lipid metabolism) in Thioalkalivibrio sulfidiphilus (strain HL-EbGR7).
